Type: protein
Organism: Homo sapiens

Targets:
- [this protein] up-regulates the activity of SRPRA by binding. PMID 30649417
- [this protein] up-regulates the activity of SRPRB by binding. PMID 30649417
- [this protein] up-regulates the activity of SRSF1 by binding. PMID 8816452
- [this protein] up-regulates the activity of SRSF2 by binding. PMID 8816452
- [this protein] up-regulates the activity of U2AF1/U2AF2 (complex) by binding. PMID 8816452

Regulator: SRP54
Identifier: P61011
Protein name: Signal recognition particle subunit SRP54